Reaction: beta-alanine (MNXM144) + 2 H(+) (MNXM1) + NADPH (MNXM738702) = NADP(+) (MNXM5) + 3-aminopropanal (MNXM736082) + H2O (WATER)
Mass and charge balanced.
Compounds:
- beta-alanine (MNXM144; chebi:57966), C3H7NO2, charge 0, SMILES [NH3+]CCC(=O)[O-]
- H(+) (MNXM1; mnx:PROTON), H, charge 1, SMILES [H+]
- NADPH (MNXM738702; chebi:57783), C21H26N7O17P3, charge -4, SMILES NC(=O)C1=CN([C@@H]2O[C@H](COP(=O)([O-])OP(=O)([O-])OC[C@H]3O[C@@H](N4C=NC5=C4N=CN=C5N)[C@H](OP(=O)([O-])[O-])[C@@H]3O)[C@@H](O)[C@H]2O)C=CC1
- NADP(+) (MNXM5; chebi:58349), C21H25N7O17P3, charge -3, SMILES NC(=O)C1=CC=C[N+]([C@@H]2O[C@H](COP(=O)([O-])OP(=O)([O-])OC[C@H]3O[C@@H](N4C=NC5=C4N=CN=C5N)[C@H](OP(=O)([O-])[O-])[C@@H]3O)[C@@H](O)[C@H]2O)=C1
- 3-aminopropanal (MNXM736082; chebi:58374), C3H8NO, charge 1, SMILES [NH3+]CCC=O
- H2O (WATER; mnx:WATER), H2O, charge 0, SMILES [H]O[H]

The same reaction in each source database:
- BiGG: Beta-Alanine + 2 H+ + Nicotinamide adenine dinucleotide phosphate - reduced = H2O H2O + Nicotinamide adenine dinucleotide phosphate + Beta-Aminopropion aldehyde
- ModelSEED: H2O + NADP + 3-Aminopropanal = NADPH + 2 H+ + beta-Alanine
- VMH: Water + beta-Aminopropion aldehyde + Nicotinamide adenine dinucleotide phosphate => 2 h + Nicotinamide adenine dinucleotide phosphate - reduced + beta-alanine

Names: Aldehyde Dehydrogenase (NAD+); RXN-6382.c.metaexp.NADP_NADPH; RXN-6382-(NADP); RXN-6382.m.chlamyexp.NADP_NADPH; rxn1202_p; aldehyde dehydrogenase (NAD(+))
EC numbers: 1.2.1.3 (aldehyde dehydrogenase (NAD(+)))
Source identifiers: BiGG HMR_4079, ModelSEED rxn24152, ModelSEED rxn28321, ModelSEED rxn31812, VMH HMR_4079
MetaNetX MNXR176911
